One subsystem of Kluyveromyces_marxianus-GEM, a genome-scale metabolic model of Kluyveromyces marxianus: 199 reactions and 113 genes (part 1 of 2).

reaction | equation | compartment | EC | gene rule | PMID
symport: (R)-pantothenate, H+ [e]=>[c] | (R)-pantothenate [extracellular] + H+ [extracellular] ⇌ (R)-pantothenate [cytoplasm] + H+ [cytoplasm] | several | - | DAL5 or DAL5 or FEN2 or FEN2 or KLMA_20284 or KLMA_40006 or KLMA_50121 or SEO1 or THI73 or TNA1 or VHT1 or YCT1 or YCT1 | -
symport: 2 H+, urea [e]<=>[c] | 2 H+ [extracellular] + urea [extracellular] ⇌ 2 H+ [cytoplasm] + urea [cytoplasm] | several | - | DUR3 or DUR3 | -
symport: 5-aminolevulinate, H+ [e]=>[c] | 5-aminolevulinate [extracellular] + H+ [extracellular] → 5-aminolevulinate [cytoplasm] + H+ [cytoplasm] | several | - | AGP1 or AGP2 or AVT2 or AVT3 or AVT4 or AVT6 or AVT7 or BAP3 or BIO5 or BIO5 or BIO5 or CAN1 or DIP5 or GAP1 or GNP1 or HIP1 or HNM1 or LYP1 or MUP1 or PUT4 or PUT4 or SAM3 or SSY1 or SSY1 or TAT2 or TPO5 or UGA4 or UGA4 or UGA4 | -
symport: 8-amino-7-oxononanoate, H+[e]<=>[c] | 8-amino-7-oxononanoate [extracellular] + H+ [extracellular] ⇌ 8-amino-7-oxononanoate [cytoplasm] + H+ [cytoplasm] | several | - | AGP1 or AGP2 or AVT2 or AVT3 or AVT4 or AVT6 or AVT7 or BAP3 or BIO5 or BIO5 or BIO5 or CAN1 or DIP5 or GAP1 or GNP1 or HIP1 or HNM1 or LYP1 or MUP1 or PUT4 or PUT4 or SAM3 or SSY1 or SSY1 or TAT2 or TPO5 or UGA4 or UGA4 or UGA4 | -
symport: adenine, H+ [e]=>[c] | adenine [extracellular] + H+ [extracellular] → adenine [cytoplasm] + H+ [cytoplasm] | several | - | FCY2 or FCY2 or FCY2 or FCY2 or FCY2 or TPN1 | -
symport: alpha-D-glucose, H+ [e]<=>[c] | alpha-D-glucose [extracellular] + H+ [extracellular] ⇌ alpha-D-glucose [cytoplasm] + H+ [cytoplasm] | several | - | HGT1 or HGT1 or HGT1 or HGT1 or HXT14 or HXT15 or ITR2 or KHT2 or KHT2 or KHT2 or KLMA_20402 or KLMA_20580 or KLMA_70050 or LAC12 or LAC12 or LAC12 or LAC12 or PLT5 or RAG1 or RAG1 or SNF3 or STL1 or STL1 or ywtG or ywtG | -
symport: beta-alanine, H+ [e]=>[c] | beta-alanine [extracellular] + H+ [extracellular] → beta-alanine [cytoplasm] + H+ [cytoplasm] | several | - | AGP1 or AGP2 or BAP3 or CAN1 or DIP5 or GAP1 or GNP1 or HIP1 or LYP1 or PUT4 or PUT4 or SAM3 or SSY1 or SSY1 or TAT2 | -
symport: beta-D-fructose, H+ [e]<=>[c] | beta-D-fructose [extracellular] + H+ [extracellular] ⇌ beta-D-fructose [cytoplasm] + H+ [cytoplasm] | several | - | HGT1 or HGT1 or HGT1 or HGT1 or HXT14 or HXT15 or ITR2 or KHT2 or KHT2 or KHT2 or KLMA_20402 or KLMA_20580 or KLMA_70050 or LAC12 or LAC12 or LAC12 or LAC12 or PLT5 or RAG1 or RAG1 or SNF3 or STL1 or STL1 or ywtG or ywtG | -
antiport: beta-D-fructose vs urate [e]<=>[c] | beta-D-fructose [extracellular] + urate [cytoplasm] ⇌ beta-D-fructose [cytoplasm] + urate [extracellular] | several | - | HGT1 or HGT1 or HGT1 or HGT1 or HXT14 or ITR2 or KHT2 or KHT2 or KHT2 or KLMA_20402 or KLMA_20580 or RAG1 or RAG1 or STL1 or STL1 or ywtG | -
symport: H+, urate [e]=>[c] | H+ [extracellular] + urate [extracellular] → H+ [cytoplasm] + urate [cytoplasm] | several | - | uapC | -
antiport: D-fructose vs urate [e]<=>[c] | D-fructose [extracellular] + urate [cytoplasm] ⇌ D-fructose [cytoplasm] + urate [extracellular] | several | - | HGT1 or HGT1 or HGT1 or HGT1 or HXT14 or ITR2 or KHT2 or KHT2 or KHT2 or KLMA_20402 or KLMA_20580 or RAG1 or RAG1 or STL1 or STL1 or ywtG | -
symport: D-fructose, H+ [e]<=>[c] | D-fructose [extracellular] + H+ [extracellular] ⇌ D-fructose [cytoplasm] + H+ [cytoplasm] | several | - | HGT1 or HGT1 or HGT1 or HGT1 or HXT14 or HXT15 or ITR2 or KHT2 or KHT2 or KHT2 or KLMA_20402 or KLMA_20580 or KLMA_70050 or LAC12 or LAC12 or LAC12 or LAC12 or PLT5 or RAG1 or RAG1 or SNF3 or STL1 or STL1 or ywtG or ywtG | -
symport: beta-D-glucose, H+ [e]<=>[c] | beta-D-glucose [extracellular] + H+ [extracellular] ⇌ beta-D-glucose [cytoplasm] + H+ [cytoplasm] | several | - | HGT1 or HGT1 or HGT1 or HGT1 or HXT14 or HXT15 or ITR2 or KHT2 or KHT2 or KHT2 or KLMA_20402 or KLMA_20580 or KLMA_70050 or LAC12 or LAC12 or LAC12 or LAC12 or PLT5 or RAG1 or RAG1 or SNF3 or STL1 or STL1 or ywtG or ywtG | -
symport: biotin H+ [e]=>[c] | biotin [extracellular] + H+ [extracellular] → biotin [cytoplasm] + H+ [cytoplasm] | several | - | VHT1 | -
symport: cellobiose, H+ [e]<=>[c] | cellobiose [extracellular] + H+ [extracellular] ⇌ cellobiose [cytoplasm] + H+ [cytoplasm] | several | - | HGT1 or HGT1 or HGT1 or HGT1 or HXT14 or HXT15 or KHT2 or KHT2 or KHT2 or KLMA_20580 or PLT5 or RAG1 or RAG1 or SNF3 or ywtG | -
symport: choline, H+ [e]=>[c] | choline [extracellular] + H+ [extracellular] → choline [cytoplasm] + H+ [cytoplasm] | several | - | AGP1 or AGP2 or AVT2 or AVT3 or AVT4 or AVT6 or AVT7 or BAP3 or BIO5 or BIO5 or BIO5 or CAN1 or DIP5 or GAP1 or GNP1 or HIP1 or HNM1 or LYP1 or MUP1 or PUT4 or PUT4 or SAM3 or SSY1 or SSY1 or TAT2 or TPO5 or UGA4 or UGA4 or UGA4 | -
symport: citrate, H+ [e]=>[c] | citrate [extracellular] + H+ [extracellular] → citrate [cytoplasm] + H+ [cytoplasm] | several | - | FSF1 | -
antiport: (S)-malate vs citrate, H+ [e]<=>[c] | (S)-malate [cytoplasm] + citrate [extracellular] + H+ [extracellular] ⇌ (S)-malate [extracellular] + citrate [cytoplasm] + H+ [cytoplasm] | several | - | AAC or FLX1 or KLMA_80106 or MRS4 or OAC1 or ODC2 or PET8 or PMP47A or TPC1 or mcfL | -
symport: (S)-malate, fumarate [e]<=>[c] | (S)-malate [cytoplasm] + fumarate [extracellular] ⇌ (S)-malate [extracellular] + fumarate [cytoplasm] | several | - | OAC1 or ODC2 | -
symport: (S)-malate, oxaloacetate [e]<=>[c] | (S)-malate [cytoplasm] + oxaloacetate [extracellular] ⇌ (S)-malate [extracellular] + oxaloacetate [cytoplasm] | several | - | OAC1 or ODC2 | -
symport: (S)-malate, succinate [e]<=>[c] | (S)-malate [cytoplasm] + succinate [extracellular] ⇌ (S)-malate [extracellular] + succinate [cytoplasm] | several | - | OAC1 or ODC2 | -
antiport: (S)-malate vs 2-oxoglutarate [e]<=>[c] | (S)-malate [cytoplasm] + 2-oxoglutarate [extracellular] ⇌ (S)-malate [extracellular] + 2-oxoglutarate [cytoplasm] | several | - | AAC or FLX1 or OAC1 or ODC2 | -
antiport: (S)-malate vs H+ [e]<=>[c] | (S)-malate [extracellular] + H+ [cytoplasm] ⇌ (S)-malate [cytoplasm] + H+ [extracellular] | several | - | AAC or FLX1 or MRS4 or OAC1 or ODC2 or PET8 or TPC1 or mcfL | -
antiport: (S)-malate vs isocitrate,H+ [e]<=>[c] | (S)-malate [cytoplasm] + H+ [extracellular] + isocitrate [extracellular] ⇌ (S)-malate [extracellular] + H+ [cytoplasm] + isocitrate [cytoplasm] | several | - | AAC or FLX1 or KLMA_80106 or MRS4 or OAC1 or ODC2 or PET8 or PMP47A or TPC1 or mcfL | -
antiport: (S)-malate vs phosphate [c]<=>[e] | (S)-malate [extracellular] + phosphate [cytoplasm] ⇌ (S)-malate [cytoplasm] + phosphate [extracellular] | several | - | FLX1 or OAC1 or ODC2 or PET8 or TPC1 | -
antiport: (S)-malate vs phosphate [m]<=>[c] | (S)-malate [cytoplasm] + phosphate [mitochondrion] ⇌ (S)-malate [mitochondrion] + phosphate [cytoplasm] | several | - | FLX1 or OAC1 or ODC2 or PET8 or TPC1 | -
antiport: H+ vs isocitrate [c]<=>[e] | H+ [cytoplasm] + isocitrate [extracellular] ⇌ H+ [extracellular] + isocitrate [cytoplasm] | several | - | OAC1 or ODC2 or mcfL | -
antiport: H+, isocitrate vs phosphoenolpyruvate [e]<=>[c] | H+ [extracellular] + isocitrate [extracellular] + phosphoenolpyruvate [cytoplasm] ⇌ H+ [cytoplasm] + isocitrate [cytoplasm] + phosphoenolpyruvate [extracellular] | several | - | AAC or FLX1 or KLMA_80106 or MRS4 or OAC1 or ODC2 or PET8 or PMP47A or TPC1 or mcfL | -
antiport: H+, isocitrate vs succinate [e]<=>[c] | H+ [extracellular] + isocitrate [extracellular] + succinate [cytoplasm] ⇌ H+ [cytoplasm] + isocitrate [cytoplasm] + succinate [extracellular] | several | - | AAC or FLX1 or KLMA_80106 or MRS4 or OAC1 or ODC2 or PET8 or PMP47A or TPC1 or mcfL | -
symport: 2-oxoglutarate, succinate [e]<=>[c] | 2-oxoglutarate [cytoplasm] + succinate [extracellular] ⇌ 2-oxoglutarate [extracellular] + succinate [cytoplasm] | several | - | OAC1 or ODC2 | -
symport: 2-oxoglutarate, fumarate [e]<=>[c] | 2-oxoglutarate [cytoplasm] + fumarate [extracellular] ⇌ 2-oxoglutarate [extracellular] + fumarate [cytoplasm] | several | - | OAC1 or ODC2 | -
symport: 2-oxoglutarate, oxaloacetate [e]<=>[c] | 2-oxoglutarate [cytoplasm] + oxaloacetate [extracellular] ⇌ 2-oxoglutarate [extracellular] + oxaloacetate [cytoplasm] | several | - | OAC1 or ODC2 | -
antiport: 2-oxoglutarate vs H+ [e]<=>[c] | 2-oxoglutarate [extracellular] + H+ [cytoplasm] ⇌ 2-oxoglutarate [cytoplasm] + H+ [extracellular] | several | - | AAC or FLX1 or MRS4 or OAC1 or ODC2 or PET8 or TPC1 or mcfL | -
symport: fumarate, oxaloacetate [e]<=>[c] | fumarate [cytoplasm] + oxaloacetate [extracellular] ⇌ fumarate [extracellular] + oxaloacetate [cytoplasm] | several | - | OAC1 or ODC2 | -
antiport: fumarate vs succinate [e]<=>[c] | fumarate [extracellular] + succinate [cytoplasm] ⇌ fumarate [cytoplasm] + succinate [extracellular] | several | - | AAC or FLX1 or MRS4 or OAC1 or ODC2 or PET8 or TPC1 | -
antiport: fumarate vs succinate [c]<=>[m] | fumarate [cytoplasm] + succinate [mitochondrion] ⇌ fumarate [mitochondrion] + succinate [cytoplasm] | several | - | AAC or FLX1 or MRS4 or OAC1 or ODC2 or PET8 or TPC1 | -
symport: oxaloacetate, succinate [e]<=>[c] | oxaloacetate [cytoplasm] + succinate [extracellular] ⇌ oxaloacetate [extracellular] + succinate [cytoplasm] | several | - | OAC1 or ODC2 | -
antiport: H+ vs oxaloacetate [e]<=>[c] | H+ [cytoplasm] + oxaloacetate [extracellular] ⇌ H+ [extracellular] + oxaloacetate [cytoplasm] | several | - | AAC or FLX1 or MRS4 or OAC1 or ODC2 or PET8 or TPC1 or mcfL | -
antiport: H+ vs oxaloacetate [c]<=>[m] | H+ [cytoplasm] + oxaloacetate [cytoplasm] ⇌ H+ [mitochondrion] + oxaloacetate [mitochondrion] | several | - | AAC or FLX1 or MRS4 or OAC1 or ODC2 or PET8 or TPC1 or mcfL | -
antiport: citrate, H+ vs succinate [e]<=>[c] | citrate [extracellular] + H+ [extracellular] + succinate [cytoplasm] ⇌ citrate [cytoplasm] + H+ [cytoplasm] + succinate [extracellular] | several | - | AAC or FLX1 or KLMA_80106 or MRS4 or OAC1 or ODC2 or PET8 or PMP47A or TPC1 or mcfL | -
antiport: citrate vs H+ [e]<=>[c] | citrate [extracellular] + H+ [cytoplasm] ⇌ citrate [cytoplasm] + H+ [extracellular] | several | - | AAC or FLX1 or MRS4 or OAC1 or ODC2 or PET8 or TPC1 or mcfL | -
antiport: citrate, H+ vs phosphoenolpyruvate [e]<=>[c] | citrate [extracellular] + H+ [extracellular] + phosphoenolpyruvate [cytoplasm] ⇌ citrate [cytoplasm] + H+ [cytoplasm] + phosphoenolpyruvate [extracellular] | several | - | AAC or FLX1 or KLMA_80106 or MRS4 or OAC1 or ODC2 or PET8 or PMP47A or TPC1 or mcfL | -
antiport: phosphate vs phosphoenolpyruvate [e]<=>[c] | phosphate [cytoplasm] + phosphoenolpyruvate [extracellular] ⇌ phosphate [extracellular] + phosphoenolpyruvate [cytoplasm] | several | - | KLMA_50267 or SLY41 | -
antiport: H+ vs succinate [e]<=>[c] | H+ [extracellular] + succinate [cytoplasm] ⇌ H+ [cytoplasm] + succinate [extracellular] | several | - | AAC or AQR1 or ARN1 or ARN2 or ARN2 or ARN2 or DTR1 or FLX1 or GEX1 or HOL1 or KLMA_10009 or KLMA_30001 or KLMA_50001 or KLMA_50327 or KLMA_60558 or KLMA_70001 or OAC1 or ODC2 or QDR3 or SIT1 or TPC1 or TPO1 or TPO3 or VBA1 or fnx1 or fnx1 or mcfL | -
antiport: phosphate vs succinate [m]<=>[c] | phosphate [cytoplasm] + succinate [extracellular] ⇌ phosphate [extracellular] + succinate [cytoplasm] | several | - | FLX1 or OAC1 or ODC2 or PET8 or TPC1 | -
antiport: phosphate vs succinate [m]<=>[c] | phosphate [mitochondrion] + succinate [cytoplasm] ⇌ phosphate [cytoplasm] + succinate [mitochondrion] | several | - | FLX1 or OAC1 or ODC2 or PET8 or TPC1 | -
symport: cytosine, H+ [e]=>[c] | cytosine [extracellular] + H+ [extracellular] → cytosine [cytoplasm] + H+ [cytoplasm] | several | - | FCY2 or FCY2 or FCY2 or FCY2 or FCY2 or TPN1 | -
symport: D-alanine, H+ [e]=>[c] | D-alanine [extracellular] + H+ [extracellular] → D-alanine [cytoplasm] + H+ [cytoplasm] | several | - | AGP1 or AGP2 or AVT2 or AVT3 or AVT4 or AVT6 or AVT7 or BAP3 or BIO5 or BIO5 or BIO5 or CAN1 or DIP5 or GAP1 or GNP1 or HIP1 or HNM1 or LYP1 or MUP1 or PUT4 or PUT4 or SAM3 or SSY1 or SSY1 or TAT2 or TPO5 or UGA4 or UGA4 or UGA4 | -
symport: D-arabinose, H+ [e]<=>[c] | D-arabinose [extracellular] + H+ [extracellular] ⇌ D-arabinose [cytoplasm] + H+ [cytoplasm] | several | - | HGT1 or HGT1 or HGT1 or HGT1 or HXT14 or HXT15 or ITR2 or KHT2 or KHT2 or KHT2 or KLMA_20402 or KLMA_20580 or KLMA_70050 or LAC12 or LAC12 or LAC12 or LAC12 or PLT5 or RAG1 or RAG1 or SNF3 or STL1 or STL1 or ywtG or ywtG | -
symport: D-galactose, H+ [e]<=>[c] | D-galactose [extracellular] + H+ [extracellular] ⇌ D-galactose [cytoplasm] + H+ [cytoplasm] | several | - | HGT1 or HGT1 or HGT1 or HGT1 or HXT14 or HXT15 or ITR2 or KHT2 or KHT2 or KHT2 or KLMA_20402 or KLMA_20580 or KLMA_70050 or LAC12 or LAC12 or LAC12 or LAC12 or PLT5 or RAG1 or RAG1 or SNF3 or STL1 or STL1 or ywtG or ywtG | -
symport: D-glucose, H+ [e]<=>[c] | D-glucose [extracellular] + H+ [extracellular] ⇌ D-glucose [cytoplasm] + H+ [cytoplasm] | several | - | HGT1 or HGT1 or HGT1 or HGT1 or HXT14 or HXT15 or ITR2 or KHT2 or KHT2 or KHT2 or KLMA_20402 or KLMA_20580 or KLMA_70050 or LAC12 or LAC12 or LAC12 or LAC12 or PLT5 or RAG1 or RAG1 or SNF3 or STL1 or STL1 or ywtG or ywtG | -
symport: D-mannose, H+ [e]<=>[c] | D-mannose [extracellular] + H+ [extracellular] ⇌ D-mannose [cytoplasm] + H+ [cytoplasm] | several | - | HGT1 or HGT1 or HGT1 or HGT1 or HXT14 or HXT15 or ITR2 or KHT2 or KHT2 or KHT2 or KLMA_20402 or KLMA_20580 or KLMA_70050 or LAC12 or LAC12 or LAC12 or LAC12 or PLT5 or RAG1 or RAG1 or SNF3 or STL1 or STL1 or ywtG or ywtG | -
symport: D-ornithine, H+ [e]=>[c] | D-ornithine [extracellular] + H+ [extracellular] → D-ornithine [cytoplasm] + H+ [cytoplasm] | several | - | AGP1 or AGP2 or BAP3 or CAN1 or DIP5 or GAP1 or GNP1 or HIP1 or LYP1 or MUP1 or PUT4 or PUT4 or SAM3 or SSY1 or SSY1 or TAT2 | -
antiport: D-ornithine vs H+ [e]<=>[c] | D-ornithine [extracellular] + H+ [cytoplasm] ⇌ D-ornithine [cytoplasm] + H+ [extracellular] | several | - | AAC or FLX1 or MRS4 or OAC1 or ODC2 or PET8 or PMP47A or TPC1 or mcfL | -
symport: D-proline, H+ [e]<=>[c] | D-proline [extracellular] + H+ [extracellular] ⇌ D-proline [cytoplasm] + H+ [cytoplasm] | several | - | JEN1 or JEN1 | -
symport: D-proline, H+ [e]=>[c] | D-proline [extracellular] + H+ [extracellular] → D-proline [cytoplasm] + H+ [cytoplasm] | several | - | AGP1 or AGP2 or AVT2 or AVT3 or AVT4 or AVT6 or AVT7 or BAP3 or BIO5 or BIO5 or BIO5 or CAN1 or DIP5 or GAP1 or GNP1 or HIP1 or HNM1 or LYP1 or MUP1 or PUT4 or PUT4 or SAM3 or SSY1 or SSY1 or TAT2 or TPO5 or UGA4 or UGA4 or UGA4 | -
symport: D-ribose, H+ [e]<=>[c] | D-ribose [extracellular] + H+ [extracellular] ⇌ D-ribose [cytoplasm] + H+ [cytoplasm] | several | - | HGT1 or HGT1 or HGT1 or HGT1 or HXT14 or HXT15 or ITR2 or KHT2 or KHT2 or KHT2 or KLMA_20402 or KLMA_20580 or KLMA_70050 or LAC12 or LAC12 or LAC12 or LAC12 or PLT5 or RAG1 or RAG1 or SNF3 or STL1 or STL1 or ywtG or ywtG | -
symport: D-xylose, H+ [e]<=>[c] | D-xylose [extracellular] + H+ [extracellular] ⇌ D-xylose [cytoplasm] + H+ [cytoplasm] | several | - | HGT1 or HGT1 or HGT1 or HGT1 or HXT14 or HXT15 or ITR2 or KHT2 or KHT2 or KHT2 or KLMA_20402 or KLMA_20580 or KLMA_70050 or LAC12 or LAC12 or LAC12 or LAC12 or PLT5 or RAG1 or RAG1 or SNF3 or STL1 or STL1 or ywtG or ywtG | -
symport: DL-glutamate, H+ [e]=>[c] | DL-glutamate [extracellular] + H+ [extracellular] → DL-glutamate [cytoplasm] + H+ [cytoplasm] | several | - | AGP1 or AGP2 or BAP3 or BIO5 or BIO5 or BIO5 or CAN1 or DIP5 or GAP1 or GNP1 or HIP1 or HNM1 or LYP1 or PUT4 or PUT4 or SAM3 or SSY1 or SSY1 or TAT2 or TPO5 or UGA4 or UGA4 or UGA4 | -
symport: ethanolamine, H+ [e]<=>[c] | ethanolamine [extracellular] + H+ [extracellular] ⇌ ethanolamine [cytoplasm] + H+ [cytoplasm] | several | - | AGP1 or BAP3 or GAP1 or GNP1 or HIP1 or SAM3 or TAT2 | -
symport: gamma-aminobutyrate, H+ [e]=>[c] | gamma-aminobutyrate [extracellular] + H+ [extracellular] → gamma-aminobutyrate [cytoplasm] + H+ [cytoplasm] | several | - | PUT4 or UGA4 | -
symport: glycerol vs H+ [e]=>[c] | glycerol [extracellular] + H+ [extracellular] → glycerol [cytoplasm] + H+ [cytoplasm] | several | - | GUP1 | -
symport: glycerol, H+ [e]<=>[c] | glycerol [extracellular] + H+ [extracellular] ⇌ glycerol [cytoplasm] + H+ [cytoplasm] | several | - | HGT1 or HGT1 or HGT1 or HGT1 or HXT14 or HXT15 or ITR2 or KHT2 or KHT2 or KHT2 or KLMA_20402 or KLMA_20580 or KLMA_70050 or LAC12 or LAC12 or LAC12 or LAC12 or PLT5 or RAG1 or RAG1 or SNF3 or STL1 or STL1 or ywtG or ywtG | -
symport: guanine, H+ [e]=>[c] | guanine [extracellular] + H+ [extracellular] → guanine [cytoplasm] + H+ [cytoplasm] | several | - | FCY2 or FCY2 or FCY2 or FCY2 or FCY2 or TPN1 | -
symport: H+, ammonium [e]<=>[c] | ammonium [extracellular] + H+ [extracellular] ⇌ ammonium [cytoplasm] + H+ [cytoplasm] | several | - | MEP2 or MEP3 | -
symport: H+, iron [e]=>[c] | H+ [extracellular] + iron [extracellular] → H+ [cytoplasm] + iron [cytoplasm] | several | - | FSF1 or SMF1 or SMF2 or SMF3 | -
antiport: H+ vs iron [c]<=>[e] | H+ [cytoplasm] + iron [extracellular] ⇌ H+ [extracellular] + iron [cytoplasm] | several | - | FLX1 or KLMA_80106 or MRS4 or OAC1 or ODC2 or PET8 or TPC1 | -
antiport: H+ vs iron [m]<=>[c] | H+ [mitochondrion] + iron [cytoplasm] ⇌ H+ [cytoplasm] + iron [mitochondrion] | several | - | FLX1 or KLMA_80106 or LEU5 or MRS4 or OAC1 or ODC2 or PET8 or TPC1 or YIA6 | -
symport: H+, L-arabinose [e]<=>[c] | H+ [extracellular] + L-arabinose [extracellular] ⇌ H+ [cytoplasm] + L-arabinose [cytoplasm] | several | - | HGT1 or HGT1 or HGT1 or HGT1 or HXT14 or HXT15 or ITR2 or KHT2 or KHT2 or KHT2 or KLMA_20402 or KLMA_20580 or KLMA_70050 or LAC12 or LAC12 or LAC12 or LAC12 or PLT5 or RAG1 or RAG1 or SNF3 or STL1 or STL1 or ywtG or ywtG | -
symport: H+, L-asparagine [e]=>[c] | H+ [extracellular] + L-asparagine [extracellular] → H+ [cytoplasm] + L-asparagine [cytoplasm] | several | - | AGP1 or AGP2 or AVT1 or AVT2 or AVT3 or AVT4 or AVT6 or AVT7 or BAP3 or BIO5 or BIO5 or BIO5 or CAN1 or DIP5 or GAP1 or GNP1 or HIP1 or HNM1 or LYP1 or MUP1 or MUP3 or PUT4 or PUT4 or SAM3 or SSY1 or SSY1 or TAT2 or TPO5 or UGA4 or UGA4 or UGA4 or mtr | -
antiport: H+ vs L-asparagine [e]<=>[c] | H+ [cytoplasm] + L-asparagine [extracellular] ⇌ H+ [extracellular] + L-asparagine [cytoplasm] | several | - | AQR1 or BAP3 or DIP5 or DTR1 or GAP1 or GNP1 or HIP1 or HOL1 or KLMA_10009 or KLMA_30001 or KLMA_50001 or KLMA_60558 or KLMA_70001 or MUP1 or MUP1 or QDR3 or SAM3 or TAT2 or TPO1 or TPO3 or VBA1 or fnx1 or fnx1 | -
symport: H+, L-citrulline [e]=>[c] | H+ [extracellular] + L-citrulline [extracellular] → H+ [cytoplasm] + L-citrulline [cytoplasm] | several | - | AGP1 or AGP2 or BAP3 or CAN1 or DIP5 or GAP1 or GNP1 or HIP1 or LYP1 or PUT4 or PUT4 or SAM3 or SSY1 or SSY1 or TAT2 | -
antiport: H+ vs L-citrulline [e]<=>[c] | H+ [cytoplasm] + L-citrulline [extracellular] ⇌ H+ [extracellular] + L-citrulline [cytoplasm] | several | - | AAC or AQR1 or DTR1 or HOL1 or KLMA_10009 or KLMA_30001 or KLMA_50001 or KLMA_60558 or KLMA_70001 or MRS4 or OAC1 or ODC2 or PET8 or PMP47A or QDR3 or TPC1 or TPO1 or TPO3 or VBA1 or fnx1 or fnx1 or mcfL | -
symport: H+, L-cysteine [e]<=>[c] | H+ [extracellular] + L-cysteine [extracellular] ⇌ H+ [cytoplasm] + L-cysteine [cytoplasm] | several | - | DAL5 or DAL5 or FEN2 or FEN2 or KLMA_20284 or KLMA_40006 or KLMA_50121 or SEO1 or THI73 or TNA1 or VHT1 or YCT1 or YCT1 | -
antiport: L-cysteine vs L-glutamate [e]<=>[c] | L-cysteine [extracellular] + L-glutamate [cytoplasm] ⇌ L-cysteine [cytoplasm] + L-glutamate [extracellular] | several | - | MUP1 or MUP1 or MUP3 | -
symport: H+, L-glutamate [e]=>[c] | H+ [extracellular] + L-glutamate [extracellular] → H+ [cytoplasm] + L-glutamate [cytoplasm] | several | - | AGP1 or AGP2 or AVT2 or AVT6 or AVT7 or BAP3 or CAN1 or DIP5 or GAP1 or GNP1 or HIP1 or LYP1 or PUT4 or PUT4 or SAM3 or SSY1 or SSY1 or TAT2 | -
antiport: H+ vs L-glutamate [e]<=>[c] | H+ [extracellular] + L-glutamate [cytoplasm] ⇌ H+ [cytoplasm] + L-glutamate [extracellular] | several | - | AQR1 or DTR1 or MUP1 or MUP1 or MUP3 or QDR3 | -
antiport: H+ vs L-glutamate [e]<=>[c] | H+ [extracellular] + L-glutamate [extracellular] ⇌ H+ [cytoplasm] + L-glutamate [cytoplasm] | several | - | AAC or AQR1 or DTR1 or HOL1 or KLMA_10009 or KLMA_30001 or KLMA_50001 or KLMA_60558 or KLMA_70001 or KLMA_80106 or OAC1 or ODC2 or PET8 or QDR3 or TPO1 or TPO3 or VBA1 or fnx1 or fnx1 | -
symport: H+, L-cysteine [e]=>[c] | H+ [extracellular] + L-cysteine [extracellular] → H+ [cytoplasm] + L-cysteine [cytoplasm] | several | - | AGP1 or AGP2 or AVT2 or AVT3 or AVT4 or AVT6 or AVT7 or BAP3 or BIO5 or BIO5 or BIO5 or CAN1 or DIP5 or GAP1 or GNP1 or HIP1 or HNM1 or LYP1 or MUP1 or MUP3 or PUT4 or PUT4 or SAM3 or SSY1 or SSY1 or TAT2 or TPO5 or UGA4 or UGA4 or UGA4 or mtr | -
symport: H+, L-glutamine [e]=>[c] | H+ [extracellular] + L-glutamine [extracellular] → H+ [cytoplasm] + L-glutamine [cytoplasm] | several | - | AGP1 or AGP2 or AVT1 or AVT2 or AVT3 or AVT4 or AVT6 or AVT7 or BAP3 or BIO5 or BIO5 or BIO5 or CAN1 or DIP5 or GAP1 or GNP1 or HIP1 or HNM1 or LYP1 or MUP1 or MUP3 or PUT4 or PUT4 or SAM3 or SSY1 or SSY1 or TAT2 or TPO5 or UGA4 or UGA4 or UGA4 or mtr | -
antiport: H+ vs L-glutamine [e]<=>[c] | H+ [cytoplasm] + L-glutamine [extracellular] ⇌ H+ [extracellular] + L-glutamine [cytoplasm] | several | - | AQR1 or BAP3 or DIP5 or DTR1 or GAP1 or GNP1 or HIP1 or HOL1 or KLMA_10009 or KLMA_30001 or KLMA_50001 or KLMA_60558 or KLMA_70001 or MUP1 or MUP1 or MUP3 or QDR3 or SAM3 or TAT2 or TPO1 or TPO3 or VBA1 or fnx1 or fnx1 | -
symport: H+, L-histidine [e]=>[c] | H+ [extracellular] + L-histidine [extracellular] → H+ [cytoplasm] + L-histidine [cytoplasm] | several | - | AGP1 or AGP2 or AVT2 or AVT3 or AVT4 or AVT6 or AVT7 or BAP3 or BIO5 or BIO5 or BIO5 or CAN1 or DIP5 or GAP1 or GNP1 or HIP1 or HNM1 or LYP1 or MUP1 or MUP3 or PTR2 or PTR2 or PTR2 or PUT4 or PUT4 or SAM3 or SSY1 or SSY1 or TAT2 or TPO5 or UGA4 or UGA4 or UGA4 | -
antiport: H+ vs L-histidine [e]<=>[c] | H+ [cytoplasm] + L-histidine [extracellular] ⇌ H+ [extracellular] + L-histidine [cytoplasm] | several | - | AAC or AQR1 or ARN1 or ARN2 or ARN2 or ARN2 or DTR1 or GEX1 or HOL1 or KLMA_10009 or KLMA_30001 or KLMA_50001 or KLMA_60558 or KLMA_70001 or MRS4 or MUP1 or MUP1 or OAC1 or ODC2 or PET8 or PMP47A or QDR3 or SIT1 or TPC1 or TPO1 or TPO3 or VBA1 or fnx1 or fnx1 or mcfL | -
symport: H+, L-isoleucine [e]=>[c] | H+ [extracellular] + L-isoleucine [extracellular] → H+ [cytoplasm] + L-isoleucine [cytoplasm] | several | - | AVT1 or mtr | -
antiport: H+ vs L-isoleucine [e]<=>[c] | H+ [cytoplasm] + L-isoleucine [extracellular] ⇌ H+ [extracellular] + L-isoleucine [cytoplasm] | several | - | BAP3 or DIP5 or GAP1 or GNP1 or HIP1 or MUP1 or MUP1 or MUP3 or SAM3 or TAT2 | -
symport: H+, L-leucine [e]=>[c] | H+ [extracellular] + L-leucine [extracellular] → H+ [cytoplasm] + L-leucine [cytoplasm] | several | - | AGP1 or AGP2 or AVT1 or AVT2 or AVT3 or AVT4 or AVT6 or AVT7 or BAP3 or BIO5 or BIO5 or BIO5 or CAN1 or DIP5 or GAP1 or GNP1 or HIP1 or HNM1 or LYP1 or MUP1 or MUP3 or PUT4 or PUT4 or SAM3 or SSY1 or SSY1 or TAT2 or TPO5 or UGA4 or UGA4 or UGA4 or mtr | -
antiport: H+ vs L-leucine [e]<=>[c] | H+ [cytoplasm] + L-leucine [extracellular] ⇌ H+ [extracellular] + L-leucine [cytoplasm] | several | - | BAP3 or DIP5 or GAP1 or GNP1 or HIP1 or MUP1 or MUP1 or MUP3 or SAM3 or TAT2 | -
symport: H+, L-lysine [e]=>[c] | H+ [extracellular] + L-lysine [extracellular] → H+ [cytoplasm] + L-lysine [cytoplasm] | several | - | AGP1 or AGP2 or AVT2 or AVT6 or AVT7 or BAP3 or BIO5 or BIO5 or BIO5 or CAN1 or DIP5 or GAP1 or GNP1 or HIP1 or HNM1 or LYP1 or MUP1 or MUP1 or MUP3 or PUT4 or PUT4 or SAM3 or SSY1 or SSY1 or TAT2 or TPO5 or UGA4 or UGA4 or UGA4 or mtr | -
antiport: H+ vs L-lysine [e]<=>[c] | H+ [cytoplasm] + L-lysine [extracellular] ⇌ H+ [extracellular] + L-lysine [cytoplasm] | several | - | AAC or AQR1 or BAP3 or DIP5 or DTR1 or GAP1 or GNP1 or HIP1 or HOL1 or KLMA_10009 or KLMA_30001 or KLMA_50001 or KLMA_60558 or KLMA_70001 or MRS4 or MUP1 or MUP1 or OAC1 or ODC2 or PET8 or PMP47A or QDR3 or SAM3 or TAT2 or TPC1 or TPO1 or TPO3 or VBA1 or fnx1 or fnx1 or mcfL | -
symport: H+, L-methionine [e]=>[c] | H+ [extracellular] + L-methionine [extracellular] → H+ [cytoplasm] + L-methionine [cytoplasm] | several | - | AGP1 or AGP2 or AVT2 or AVT3 or AVT4 or AVT6 or AVT7 or BAP3 or BIO5 or BIO5 or BIO5 or CAN1 or DIP5 or GAP1 or GNP1 or HIP1 or HNM1 or LYP1 or MUP1 or MUP3 or PUT4 or PUT4 or SAM3 or SSY1 or SSY1 or TAT2 or TPO5 or UGA4 or UGA4 or UGA4 or mtr | -
antiport: H+ vs L-methionine [e]<=>[c] | H+ [cytoplasm] + L-methionine [extracellular] ⇌ H+ [extracellular] + L-methionine [cytoplasm] | several | - | AQR1 or BAP3 or DIP5 or DTR1 or GAP1 or GNP1 or HIP1 or HOL1 or KLMA_10009 or KLMA_30001 or KLMA_50001 or KLMA_60558 or KLMA_70001 or MUP1 or MUP1 or QDR3 or SAM3 or TAT2 or TPO1 or TPO3 or VBA1 or fnx1 or fnx1 | -
symport: H+, L-ornithine [e]=>[c] | H+ [extracellular] + L-ornithine [extracellular] → H+ [cytoplasm] + L-ornithine [cytoplasm] | several | - | AGP1 or AGP2 or BAP3 or CAN1 or DIP5 or GAP1 or GNP1 or HIP1 or LYP1 or MUP1 or PUT4 or PUT4 or SAM3 or SSY1 or SSY1 or TAT2 | -
antiport: H+ vs L-ornithine [c]<=>[m] | H+ [mitochondrion] + L-ornithine [cytoplasm] ⇌ H+ [cytoplasm] + L-ornithine [mitochondrion] | several | - | AAC or FLX1 or LEU5 or MRS4 or OAC1 or ODC2 or PET8 or PMP47A or TPC1 or mcfL | -
antiport: H+ vs L-ornithine [e]<=>[c] | H+ [cytoplasm] + L-ornithine [extracellular] ⇌ H+ [extracellular] + L-ornithine [cytoplasm] | several | - | AAC or AQR1 or DTR1 or FLX1 or HOL1 or KLMA_10009 or KLMA_30001 or KLMA_50001 or KLMA_60558 or KLMA_70001 or MRS4 or OAC1 or ODC2 or PET8 or PMP47A or QDR3 or TPC1 or TPO1 or TPO3 or VBA1 or fnx1 or fnx1 or mcfL | -
symport: H+, L-phenylalanine [e]=>[c] | H+ [extracellular] + L-phenylalanine [extracellular] → H+ [cytoplasm] + L-phenylalanine [cytoplasm] | several | - | AGP1 or AGP2 or AVT2 or AVT3 or AVT4 or AVT6 or AVT7 or BAP3 or BIO5 or BIO5 or BIO5 or CAN1 or DIP5 or GAP1 or GNP1 or HIP1 or HNM1 or LYP1 or MUP1 or MUP3 or PUT4 or PUT4 or SAM3 or SSY1 or SSY1 or TAT2 or TPO5 or UGA4 or UGA4 or UGA4 or mtr | -
antiport: H+ vs L-phenylalanine [e]<=>[c] | H+ [cytoplasm] + L-phenylalanine [extracellular] ⇌ H+ [extracellular] + L-phenylalanine [cytoplasm] | several | - | AQR1 or BAP3 or DIP5 or DTR1 or GAP1 or GNP1 or HIP1 or HOL1 or KLMA_10009 or KLMA_30001 or KLMA_50001 or KLMA_60558 or KLMA_70001 or MUP1 or MUP1 or QDR3 or SAM3 or TAT2 or TPO1 or TPO3 or VBA1 or fnx1 or fnx1 | -

Subsystem: Transport reactions (facilitated diffusion)